Pathway figure: Schematic and gene expression profiling of the carotenoid and flavonoid biosynthetic pathways in tomato fruits infected with CYRSV
Paper: Analysis of Colored Lesions of Chilli Yellow Ringspot Orthotospovirus Infection in Tomato Fruits. Yu Li, et al. Viruses. 2025 Nov;17(11). PMC12656732, F6

Caption: Schematic and gene expression profiling of the carotenoid and flavonoid biosynthetic pathways in tomato fruits infected with CYRSV. (A) Relative expression levels of key genes involved in the carotenoid metabolism pathway in tomato fruits with different-colored lesions. (B) Relative expression levels of key genes involved in the flavonoid metabolic pathway in tomato fruits with different-colored lesions. Asterisk indicate significant differences: * p < 0.05, ** p < 0.01, *** p < 0.001
